Organism: Homo sapiens

Regulation collected from pathway and interaction resources:
Binding partners, no direction known: CRK [DOMINO, SPIKE; PMID 17474147]

Intercellular roles and location: intracellular, transmembrane

Target: FASTK
Identifier: Q14296
Protein name: Fas-activated serine/threonine kinase